carbonyl-sulfide hydrogen-sulfide-lyase (decarboxylating)
KEGG reaction R10535

[Equation]
Carbonyl sulfide + H2O <=> CO2 + Hydrogen sulfide

[Compounds]
  H2O (C00001, H2O)
  CO2 (C00011, CO2)
  Hydrogen sulfide (C00283, H2S)
  Carbonyl sulfide (C07331, COS)

[Substrate-product pairs]
  Hydrogen sulfide / Carbonyl sulfide (RC03191)

[Enzymes]
  4.4.1.28 L-cysteine desulfidase (EC 3.13.1.5)
  carbonyl sulfide hydrolase (EC 3.13.1.7)

[Orthologs]
  carbon disulfide hydrolase (csh, K20499)

[Comment]
  the second step of two-step reaction (see R10538, R10534+R10535)

[Cross-references]
  RHEA: 38154
